Isoginkgetin treatment attenuated lipopolysaccharide-induced monoamine neurotransmitter deficiency and depression-like behaviors through downregulating p38/NFKB signaling pathway and suppressing microglia-induced apoptosis
Isoginkgetin treatment attenuated lipopolysaccharide-induced monoamine neurotransmitter deficiency and depression-like behaviors through downregulating p38/NF-κB signaling pathway and suppressing microglia-induced apoptosis. Peng Li, et al. J Psychopharmacol. 2021 Oct;35(10):1285-1299. PMC8521360, F2

Schematic illustration of potential signaling pathways associated with the anti-inflammatory effects of isoginkgetin on microglia-induced neuroinflammation after lipopolysaccharide (LPS) stimulation.
